CIP1 (SGD:S000005935)
Organism: Saccharomyces cerevisiae S288C
Type: Gene Ontology causal activity model

Annotated activities:
- CIP1 has cyclin-dependent protein serine/threonine kinase inhibitor activity; input cyclin-dependent protein kinase holoenzyme complex [PMID 27005485]
- CIP1 acts in negative regulation of protein phosphorylation (part of G1/S transition of mitotic cell cycle) [PMID 27005485]
Other statements:
- CIP1 (located in cytoplasm) [PMID 14562095]
- CIP1 (located in nucleus) [PMID 14562095]